STT3B (Homo sapiens): relations recorded in Comparative Toxicogenomics Database
This database curates links between chemicals and genes. Its gene-to-gene pairs are inferred by rule, often only because both genes are linked to the same chemical, so the cited papers may not show a direct effect.

STT3B has its expression controlled by NOG [PMID 27188386].
STT3B is affected by Bisphenol B [PMID 34186270]; CGP 52608 [PMID 28238834]; FR900359 [PMID 37730182]; N(alpha)-methyl-L-tryptophan [PMID 31054353]; aflatoxin B1 [PMID 30157460]; aristolochic acid A [PMID 33212167]; atrazine [PMID 22378314]; bisphenol A [PMID 31601247]; caffeine [PMID 35688186]; dorsomorphin [PMID 27188386]; ivermectin [PMID 32959892]; mercury dibromide [PMID 26272509]; methylmercury chloride [PMID 28001369]; p-chloromercuribenzoic acid [PMID 26272509]; perfluorooctanoic acid [PMID 26879310]; sodium arsenite [PMID 28595984, 33939924, 34032870]; trichostatin A [PMID 24935251, 26272509, 27188386]; tunicamycin [PMID 22378314, 29453283]; valproic acid [PMID 23179753, 26272509, 27188386, 29154799].
STT3B is in a complex with CAPRIN1; RORA.